MNXR109988: reaction in the MetaNetX namespace

Reaction: UDP (MNXM1102130) + para-isopropylaniline (MNXM159203) = UDP-D-galactose (MNXM741191) + G00077 (MNXM9289)
Not balanced or not checked.
EC numbers: 2.4.1.-

The same reaction in each source database:
- KEGG R06021: UDP-D-galactose + G00077 <=> UDP + iso-nLc8Cer
